tRNA threonylcarbamoyladenosine biosynthesis protein TsaE
KEGG ortholog K06925
Symbol: tsaE

## Functional classification
* KEGG Orthology (KO) > Brite Hierarchies > Protein families: genetic information processing > Transfer RNA biogenesis
* Transfer RNA biogenesis > Prokaryotic type > tRNA modification factors > Other tRNA modification factors

## Genes in model organisms
* Escherichia coli K-12 MG1655: tsaE
* Bacillus subtilis subsp. subtilis 168: ydiB
* Mycobacterium tuberculosis H37Rv: Rv3422c
* Pseudomonas aeruginosa PAO1: PA4948
* Synechocystis sp. PCC 6803: sll0257

## Cross-references
* COG: COG0802

## References
* Deutsch C et al. Biosynthesis of threonylcarbamoyl adenosine (t6A), a universal tRNA nucleoside. J Biol Chem 287:13666-73 (2012) PMID:22378793
